# Pim1 (Pim1, proto-oncogene, serine/threonine kinase)

Organism: Mus musculus
Source: PhosphoSitePlus regulatory sites

Modified sites with a known effect (1):
- Y218 phosphorylation: EWIRYHRyHGRSAAV | domain Pkinase | function: activity, induced | PMID 14981536

Protein type: EC 2.7.11.1; KINASE; Kinase, protein; Oncoprotein; Protein kinase, CAMK; Protein kinase, Ser/Thr (non-receptor)
UniProt: P06803
